Schematic illustration of the target-mediated drug disposition model
Capacity limits of asialoglycoprotein receptor-mediated liver targeting. Charlotte Bon, et al. MAbs. 2017 Nov;9(8):1360-1369. PMC5680813, F3

Schematic illustration of the target-mediated drug disposition model. The non-target related PK is represented by a two-compartment model (in grey) including linear distribution and clearance processes. The dashed compartment represents the depot compartment from which the antibodies are absorbed for simulating subcutaneous (SC) injection. The liver is represented in the central compartment where the ASGPR is expressed at the surface of the hepatocytes. The interaction of the antibodies with the receptors results in a nonlinear target-mediated elimination pathway (in red). Binding to the ASGPR leads to the complex formation and endocytosis. The receptor turn-over is also represented with a synthesis and degradation rate. All parameters used in the model are given in brackets.

Possible Mus musculus genes, matched automatically to the figure's text: vc, sc, Kel
